A compound

Properties:
  Formula: Mg4(OH)2(Si2O5)3.6H2O
  Exact mass: 645.7943
  Mol weight: 647.8304

The compound described above: Sepiolite
KEGG compound C19522

Cross-references:
  CAS: 63800-37-3
  PubChem: 124490194
  ChEBI: 82533
